Pathway figure: The MAPK/ERK pathway
Paper: The MAPK pathway across different malignancies: A new perspective. Mauricio Burotto, et al. Cancer. ;120(22):3446-3456. PMC4221543, Figure 1
Automatic matches of the figure's words to Homo sapiens gene names (unchecked): SRC, PI3, MTOR, EGFR

Caption: A model of the MAPK/ERK pathway. After membrane receptor activation, adaptor proteins recruit RAS proteins to activate steps concluding with ERK activation. Successive steps of phosphorylation amplify the signal, Raf→MEK→ERK, until ERK activates its cytoplasmic and/or nuclear targets. Regulatory phosphatases, Sprouty and Spred, modulate the intensity of the signal. The PI3K-AKT pathway interacts with the MAPK/ERK node under normal conditions and in the cancer cell. Target cytoplasmic proteins include RSK, ribosomal S6 kinases; GSK3, glycogen synthase kinase 3; L1, adhesion molecule L1. Additional proteins in nucleus include CPS2, p90Rsk.
